Curated chemical-gene interactions, Comparative Toxicogenomics Database (part 7 of 12)
Organism: Homo sapiens

- [the compound results in increased abundance of Air Pollutants] which results in increased expression of IFT27 mRNA (PMID 38245732)
- [the compound results in increased abundance of Air Pollutants] which results in increased expression of IFT43 mRNA (PMID 38245732)
- [the compound results in increased abundance of Air Pollutants] which results in increased expression of IFT46 mRNA (PMID 38245732)
- [the compound results in increased abundance of Air Pollutants] which results in increased expression of IFT56 mRNA (PMID 38245732)
- [the compound results in increased abundance of Air Pollutants] which results in increased expression of IFT57 mRNA (PMID 38245732)
- [[Coal results in increased abundance of the compound] which results in increased abundance of Air Pollutants] which results in decreased expression of IFT80 mRNA (PMID 26468118)
- [the compound results in increased abundance of Air Pollutants] which results in increased expression of IFT88 mRNA (PMID 38245732)
- [the compound results in increased abundance of Air Pollutants] which results in increased expression of IFTAP mRNA (PMID 38245732)
- [[Coal results in increased abundance of the compound] which results in increased abundance of Air Pollutants] which results in decreased expression of IGBP1P1 mRNA (PMID 26468118)
- Decitabine inhibits the reaction [the compound results in decreased expression of IGFBP2 mRNA] (PMID 21095227)
- [the compound results in increased abundance of Air Pollutants] which results in increased expression of IGFBP5 mRNA (PMID 38245732)
- Decitabine inhibits the reaction [the compound results in decreased expression of IGFBP7 mRNA] (PMID 21095227)
- [the compound results in increased abundance of Air Pollutants] which results in decreased expression of IGFBP7 mRNA (PMID 38245732)
- [the compound results in increased abundance of Air Pollutants] which results in increased expression of IGFBPL1 mRNA (PMID 38245732)
- [the compound results in increased abundance of Air Pollutants] which results in decreased expression of IGFL2-AS1 mRNA (PMID 38245732)
- [the compound results in increased abundance of Air Pollutants] which results in increased expression of IGHMBP2 mRNA (PMID 38245732)
- [the compound results in increased abundance of Air Pollutants] which results in increased expression of IK mRNA (PMID 38245732)
- [the compound results in increased abundance of Air Pollutants] which results in decreased expression of IKBKE mRNA (PMID 38245732)
- [the compound results in increased abundance of Air Pollutants] which results in decreased expression of IKZF2 mRNA (PMID 38245732)
- RELA protein affects the reaction [the compound results in increased expression of IL1A mRNA] (PMID 34520756)
- [the compound results in increased abundance of Air Pollutants] which results in decreased expression of IL1A mRNA (PMID 38245732)
- [[Coal results in increased abundance of the compound] which results in increased abundance of Air Pollutants] which results in increased expression of IL1B mRNA (PMID 26468118)
- RELA protein affects the reaction [the compound results in increased expression of IL1B mRNA] (PMID 34520756)
- SIRT4 protein inhibits the reaction [the compound analog results in increased secretion of IL1B protein] (PMID 24603126)
- [the compound results in increased abundance of Air Pollutants] which results in decreased expression of IL1B mRNA (PMID 38245732)
- [the compound results in increased abundance of Air Pollutants] which results in decreased expression of IL1R1 mRNA (PMID 38245732)
- Decitabine inhibits the reaction [the compound results in decreased expression of IL1R2 mRNA] (PMID 21095227)
- [the compound results in increased abundance of Air Pollutants] which results in decreased expression of IL33 mRNA (PMID 38245732)
- [the compound results in increased abundance of Air Pollutants] which results in decreased expression of IL36G mRNA (PMID 38245732)
- [the compound results in increased abundance of Air Pollutants] which results in increased expression of IL5RA mRNA (PMID 38245732)
- RELA protein affects the reaction [the compound analog results in increased expression of IL6 mRNA] (PMID 28185985)
- RELA protein affects the reaction [the compound analog results in increased expression of IL6 protein] (PMID 28185985)
- SIRT4 protein inhibits the reaction [the compound analog results in increased secretion of IL6 protein] (PMID 24603126)
- the compound inhibits the reaction [Poly I-C results in increased secretion of IL6 protein] (PMID 35817128)
- [the compound results in increased abundance of Air Pollutants] which results in decreased expression of IL6 protein (PMID 38245732)
- [the compound results in increased abundance of Air Pollutants] which results in decreased expression of IL6ST mRNA (PMID 38245732)
- [the compound results in increased abundance of Air Pollutants] which results in increased expression of ILK mRNA (PMID 38245732)
- [[Coal results in increased abundance of the compound] which results in increased abundance of Air Pollutants] which results in decreased expression of IMPA1 mRNA (PMID 26468118)
- [the compound results in increased abundance of Air Pollutants] which results in increased expression of IMPA2 mRNA (PMID 38245732)
- [the compound results in increased abundance of Air Pollutants] which results in decreased expression of INHBA mRNA (PMID 38245732)
- [the compound results in increased abundance of Air Pollutants] which results in decreased expression of INHBB mRNA (PMID 38245732)
- [the compound results in increased abundance of Air Pollutants] which results in increased expression of INTS1 mRNA (PMID 38245732)
- [the compound results in increased abundance of Air Pollutants] which results in increased expression of INTS11 mRNA (PMID 38245732)
- [[Coal results in increased abundance of the compound] which results in increased abundance of Air Pollutants] which results in decreased expression of INTS14 mRNA (PMID 26468118)
- [[Coal results in increased abundance of the compound] which results in increased abundance of Air Pollutants] which results in decreased expression of INTU mRNA (PMID 26468118)
- [the compound results in increased abundance of Air Pollutants] which results in increased expression of IPO11 mRNA (PMID 38245732)
- [[Coal results in increased abundance of the compound] which results in increased abundance of Air Pollutants] which results in decreased expression of IPO7 mRNA (PMID 26468118)
- [the compound results in increased abundance of Air Pollutants] which results in decreased expression of IPO7 mRNA (PMID 38245732)
- [the compound results in increased abundance of Air Pollutants] which results in increased expression of IPO9 mRNA (PMID 38245732)
- [the compound results in increased abundance of Air Pollutants] which results in increased expression of IQCJ-SCHIP1 mRNA (PMID 38245732)
- [the compound results in increased abundance of Air Pollutants] which results in increased expression of IQUB mRNA (PMID 38245732)
- [[Coal results in increased abundance of the compound] which results in increased abundance of Air Pollutants] which results in increased expression of IRAG1 mRNA (PMID 26468118)
- [the compound results in increased abundance of Air Pollutants] which results in increased expression of IRAK1BP1 mRNA (PMID 38245732)
- [the compound results in increased abundance of Air Pollutants] which results in decreased expression of IRAK3 mRNA (PMID 38245732)
- [the compound results in increased abundance of Air Pollutants] which results in decreased expression of IRF1 mRNA (PMID 38245732)
- [the compound results in increased abundance of Air Pollutants] which results in increased expression of IRX3 mRNA (PMID 38245732)
- [[Coal results in increased abundance of the compound] which results in increased abundance of Air Pollutants] which results in decreased expression of ISG15 mRNA (PMID 26468118)
- [the compound results in increased abundance of Air Pollutants] which results in decreased expression of ISG15 mRNA (PMID 38245732)
- [the compound results in increased abundance of Air Pollutants] which results in increased expression of ISYNA1 mRNA (PMID 38245732)
- [the compound results in increased abundance of Air Pollutants] which results in decreased expression of ITGAV mRNA (PMID 38245732)
- [the compound results in increased abundance of Air Pollutants] which results in decreased expression of ITGB6 mRNA (PMID 38245732)
- [the compound results in increased abundance of Air Pollutants] which results in increased expression of ITLN1 mRNA (PMID 38245732)
- [the compound results in increased abundance of Air Pollutants] which results in decreased expression of ITPR2 mRNA (PMID 38245732)
- [the compound results in increased abundance of Air Pollutants] which results in increased expression of ITPRID2 mRNA (PMID 38245732)
- [[Coal results in increased abundance of the compound] which results in increased abundance of Air Pollutants] which results in decreased expression of JADE3 mRNA (PMID 26468118)
- [the compound results in increased abundance of Air Pollutants] which results in increased expression of JMJD8 mRNA (PMID 38245732)
- [the compound results in increased abundance of Air Pollutants] which results in decreased expression of JUN mRNA (PMID 38245732)
- the compound results in increased phosphorylation of and results in increased activity of JUN protein (PMID 21742783)
- [[Coal results in increased abundance of the compound] which results in increased abundance of Air Pollutants] which results in decreased expression of KANSL1L mRNA (PMID 26468118)
- [the compound results in increased abundance of Air Pollutants] which results in increased expression of KATNAL2 mRNA (PMID 38245732)
- [the compound results in increased abundance of Air Pollutants] which results in increased expression of KATNB1 mRNA (PMID 38245732)
- [the compound results in increased abundance of Air Pollutants] which results in decreased expression of KBTBD11 mRNA (PMID 38245732)
- [the compound results in increased abundance of Air Pollutants] which results in increased expression of KCNE1 mRNA (PMID 38245732)
- Decitabine inhibits the reaction [the compound results in decreased expression of KCNJ16 mRNA] (PMID 21095227)
- [the compound results in increased abundance of Air Pollutants] which results in increased expression of KCNJ2-AS1 mRNA (PMID 38245732)
- [[Coal results in increased abundance of the compound] which results in increased abundance of Air Pollutants] which results in increased expression of KCNJ3 mRNA (PMID 26468118)
- Decitabine inhibits the reaction [the compound results in decreased expression of KCNK1 mRNA] (PMID 21095227)
- [the compound results in increased abundance of Air Pollutants] which results in decreased expression of KCNK6 mRNA (PMID 38245732)
- Decitabine inhibits the reaction [the compound results in decreased expression of KCNMB1 mRNA] (PMID 21095227)
- [the compound results in increased abundance of Air Pollutants] which results in increased expression of KCNN4 mRNA (PMID 38245732)
- [[Coal results in increased abundance of the compound] which results in increased abundance of Air Pollutants] which results in decreased expression of KCNRG mRNA (PMID 26468118)
- [the compound results in increased abundance of Air Pollutants] which results in increased expression of KCNRG mRNA (PMID 38245732)
- [the compound results in increased abundance of Air Pollutants] which results in decreased expression of KCP mRNA (PMID 38245732)
- [the compound results in increased abundance of Air Pollutants] which results in increased expression of KCTD13 mRNA (PMID 38245732)
- [the compound results in increased abundance of Air Pollutants] which results in increased expression of KIF19 mRNA (PMID 38245732)
- [the compound results in increased abundance of Air Pollutants] which results in decreased expression of KIF3C mRNA (PMID 38245732)
- [the compound results in increased abundance of Air Pollutants] which results in increased expression of KIF4A mRNA (PMID 38245732)
- [the compound results in increased abundance of Air Pollutants] which results in increased expression of KIF6 mRNA (PMID 38245732)
- [the compound results in increased abundance of Air Pollutants] which results in increased expression of KIF9 mRNA (PMID 38245732)
- [the compound results in increased abundance of Air Pollutants] which results in decreased expression of KIN mRNA (PMID 38245732)
- [[Coal results in increased abundance of the compound] which results in increased abundance of Air Pollutants] which results in decreased expression of KITLG mRNA (PMID 26468118)
- [the compound results in increased abundance of Air Pollutants] which results in decreased expression of KLF2 mRNA (PMID 38245732)
- [the compound results in increased abundance of Air Pollutants] which results in decreased expression of KLF7 mRNA (PMID 38245732)
- [the compound results in increased abundance of Air Pollutants] which results in decreased expression of KLF9 mRNA (PMID 38245732)
- [the compound results in increased abundance of Air Pollutants] which results in increased expression of KLHDC9 mRNA (PMID 38245732)
- [the compound results in increased abundance of Air Pollutants] which results in decreased expression of KLHL13 mRNA (PMID 38245732)
- [the compound results in increased abundance of Air Pollutants] which results in decreased expression of KLHL5 mRNA (PMID 38245732)
- [the compound results in increased abundance of Air Pollutants] which results in increased expression of KLHL6 mRNA (PMID 38245732)
- [the compound results in increased abundance of Air Pollutants] which results in increased expression of KLK12 mRNA (PMID 38245732)
- [the compound results in increased abundance of Air Pollutants] which results in decreased expression of KLK7 mRNA (PMID 38245732)
- [[Coal results in increased abundance of the compound] which results in increased abundance of Air Pollutants] which results in decreased expression of KPNA2 mRNA (PMID 26468118)
- KRAS mutant form affects the susceptibility to the compound (PMID 24055406)
- [[Coal results in increased abundance of the compound] which results in increased abundance of Air Pollutants] which results in decreased expression of KRIT1 mRNA (PMID 26468118)
- [[Coal results in increased abundance of the compound] which results in increased abundance of Air Pollutants] which results in decreased expression of KRR1 mRNA (PMID 26468118)
- [the compound results in increased abundance of Air Pollutants] which results in increased expression of KRT10-AS1 mRNA (PMID 38245732)
- [the compound results in increased abundance of Air Pollutants] which results in increased expression of KRT13 mRNA (PMID 38245732)
- [the compound results in increased abundance of Air Pollutants] which results in increased expression of KRT14 mRNA (PMID 38245732)
- [the compound results in increased abundance of Air Pollutants] which results in increased expression of KRT17 mRNA (PMID 38245732)
- [the compound results in increased abundance of Air Pollutants] which results in increased expression of KRT18 mRNA (PMID 38245732)
- [the compound results in increased abundance of Air Pollutants] which results in decreased expression of KRT23 mRNA (PMID 38245732)
- [the compound results in increased abundance of Air Pollutants] which results in decreased expression of KRT4 mRNA (PMID 38245732)
- Decitabine inhibits the reaction [the compound results in decreased expression of KRT6A mRNA] (PMID 21095227)
- [the compound results in increased abundance of Air Pollutants] which results in decreased expression of KRT7 mRNA (PMID 38245732)
- [the compound results in increased abundance of Air Pollutants] which results in increased expression of KRT8 mRNA (PMID 38245732)
- [[Coal results in increased abundance of the compound] which results in increased abundance of Air Pollutants] which results in increased expression of KYAT1 mRNA (PMID 26468118)
- [the compound results in increased abundance of Air Pollutants] which results in decreased expression of KYNU mRNA (PMID 38245732)
- Decitabine inhibits the reaction [the compound results in decreased expression of L1CAM mRNA] (PMID 21095227)
- Decitabine inhibits the reaction [the compound results in decreased expression of LAD1 mRNA] (PMID 21095227)
- [the compound results in increased abundance of Air Pollutants] which results in increased expression of LAD1 mRNA (PMID 38245732)
- Decitabine inhibits the reaction [the compound results in decreased expression of LAMA1 mRNA] (PMID 21095227)
- [the compound results in increased abundance of Air Pollutants] which results in decreased expression of LAMA3 mRNA (PMID 38245732)
- [the compound results in increased abundance of Air Pollutants] which results in decreased expression of LAMB1 mRNA (PMID 38245732)
- [the compound results in increased abundance of Air Pollutants] which results in decreased expression of LAMTOR3 mRNA (PMID 38245732)
- [the compound results in increased abundance of Air Pollutants] which results in decreased expression of LANCL2 mRNA (PMID 38245732)
- [the compound results in increased abundance of Air Pollutants] which results in increased expression of LAS1L mRNA (PMID 38245732)
- [the compound results in increased abundance of Air Pollutants] which results in increased expression of LCA5L mRNA (PMID 38245732)
- [the compound results in increased abundance of Air Pollutants] which results in increased expression of LCK mRNA (PMID 38245732)
- [the compound results in increased abundance of Air Pollutants] which results in decreased expression of LCN2 mRNA (PMID 38245732)
- [the compound results in increased abundance of Air Pollutants] which results in increased expression of LDLRAD1 mRNA (PMID 38245732)
- [the compound results in increased abundance of Air Pollutants] which results in decreased expression of LEMD1 mRNA (PMID 38245732)
- [the compound results in increased abundance of Air Pollutants] which results in increased expression of LENG9 mRNA (PMID 38245732)
- [the compound results in increased abundance of Air Pollutants] which results in decreased expression of LEPROT mRNA (PMID 38245732)
- [the compound results in increased abundance of Air Pollutants] which results in decreased expression of LGALS1 mRNA (PMID 38245732)
- [[Coal results in increased abundance of the compound] which results in increased abundance of Air Pollutants] which results in increased expression of LGALS16 mRNA (PMID 26468118)
- [the compound results in increased abundance of Air Pollutants] which results in increased expression of LGALS7B mRNA (PMID 38245732)
- [the compound results in increased abundance of Air Pollutants] which results in increased expression of LIAT1 mRNA (PMID 38245732)
- [the compound results in increased abundance of Air Pollutants] which results in decreased expression of LIFR mRNA (PMID 38245732)
- [the compound results in increased abundance of Air Pollutants] which results in decreased expression of LIG3 mRNA (PMID 38245732)
- [the compound results in increased abundance of Air Pollutants] which results in decreased expression of LIMCH1 mRNA (PMID 38245732)
- [the compound results in increased abundance of Air Pollutants] which results in decreased expression of LIN54 mRNA (PMID 38245732)
- [[Coal results in increased abundance of the compound] which results in increased abundance of Air Pollutants] which results in increased expression of LINC00652 mRNA (PMID 26468118)
- [the compound results in increased abundance of Air Pollutants] which results in decreased expression of LINC00963 mRNA (PMID 38245732)
- [the compound results in increased abundance of Air Pollutants] which results in increased expression of LINC01014 mRNA (PMID 38245732)
- [the compound results in increased abundance of Air Pollutants] which results in decreased expression of LINC01133 mRNA (PMID 38245732)
- [the compound results in increased abundance of Air Pollutants] which results in increased expression of LINC01765 mRNA (PMID 38245732)
- [the compound results in increased abundance of Air Pollutants] which results in increased expression of LINC02166 mRNA (PMID 38245732)
- [the compound results in increased abundance of Air Pollutants] which results in increased expression of LINC02265 mRNA (PMID 38245732)
- [the compound results in increased abundance of Air Pollutants] which results in decreased expression of LINC02300 mRNA (PMID 38245732)
- [the compound results in increased abundance of Air Pollutants] which results in increased expression of LINC02345 mRNA (PMID 38245732)
- [the compound results in increased abundance of Air Pollutants] which results in decreased expression of LINC02889 mRNA (PMID 38245732)
- [the compound results in increased abundance of Air Pollutants] which results in decreased expression of LINC02984 mRNA (PMID 38245732)
- [the compound results in increased abundance of Air Pollutants] which results in increased expression of LINC03078 mRNA (PMID 38245732)
- [the compound results in increased abundance of Air Pollutants] which results in increased expression of LINC03086 mRNA (PMID 38245732)
- [the compound results in increased abundance of Air Pollutants] which results in decreased expression of LIPA mRNA (PMID 38245732)
- [[Coal results in increased abundance of the compound] which results in increased abundance of Air Pollutants] which results in increased expression of LIPC mRNA (PMID 26468118)
- [the compound results in increased abundance of Air Pollutants] which results in increased expression of LKAAEAR1 mRNA (PMID 38245732)
- [the compound results in increased abundance of Air Pollutants] which results in increased expression of LMNA mRNA (PMID 38245732)
- [the compound results in increased abundance of Air Pollutants] which results in decreased expression of LMO4 mRNA (PMID 38245732)
- [the compound results in increased abundance of Air Pollutants] which results in increased expression of LNC-LBCS mRNA (PMID 38245732)
- [the compound results in increased abundance of Air Pollutants] which results in decreased expression of LPAR6 mRNA (PMID 38245732)
- [the compound results in increased abundance of Air Pollutants] which results in increased expression of LRATD1 mRNA (PMID 38245732)
- [[Coal results in increased abundance of the compound] which results in increased abundance of Air Pollutants] which results in decreased expression of LRIF1 mRNA (PMID 26468118)
- [[Coal results in increased abundance of the compound] which results in increased abundance of Air Pollutants] which results in increased expression of LRIG1 mRNA (PMID 26468118)
- [the compound results in increased abundance of Air Pollutants] which results in decreased expression of LRIG2 mRNA (PMID 38245732)
- [the compound results in increased abundance of Air Pollutants] which results in increased expression of LRRC10B mRNA (PMID 38245732)
- [the compound results in increased abundance of Air Pollutants] which results in increased expression of LRRC18 mRNA (PMID 38245732)
- [the compound results in increased abundance of Air Pollutants] which results in increased expression of LRRC23 mRNA (PMID 38245732)
- [the compound results in increased abundance of Air Pollutants] which results in increased expression of LRRC26 mRNA (PMID 38245732)
- [[Coal results in increased abundance of the compound] which results in increased abundance of Air Pollutants] which results in increased expression of LRRC34 mRNA (PMID 26468118)
- [the compound results in increased abundance of Air Pollutants] which results in increased expression of LRRC34 mRNA (PMID 38245732)
- [the compound results in increased abundance of Air Pollutants] which results in increased expression of LRRC37A2 mRNA (PMID 38245732)
- [[Coal results in increased abundance of the compound] which results in increased abundance of Air Pollutants] which results in decreased expression of LRRC37A3 mRNA (PMID 26468118)
- [[Coal results in increased abundance of the compound] which results in increased abundance of Air Pollutants] which results in decreased expression of LRRC40 mRNA (PMID 26468118)
- [the compound results in increased abundance of Air Pollutants] which results in increased expression of LRRC43 mRNA (PMID 38245732)
- [the compound results in increased abundance of Air Pollutants] which results in increased expression of LRRC46 mRNA (PMID 38245732)
- [the compound results in increased abundance of Air Pollutants] which results in increased expression of LRRC51 mRNA (PMID 38245732)
- [the compound results in increased abundance of Air Pollutants] which results in increased expression of LRRC56 mRNA (PMID 38245732)
- [the compound results in increased abundance of Air Pollutants] which results in increased expression of LRRC61 mRNA (PMID 38245732)
- [the compound results in increased abundance of Air Pollutants] which results in increased expression of LRRC71 mRNA (PMID 38245732)
- [the compound results in increased abundance of Air Pollutants] which results in increased expression of LRRC73 mRNA (PMID 38245732)
- [the compound results in increased abundance of Air Pollutants] which results in increased expression of LRRIQ1 mRNA (PMID 38245732)
- [the compound results in increased abundance of Air Pollutants] which results in increased expression of LRWD1 mRNA (PMID 38245732)
- [the compound results in increased abundance of Air Pollutants] which results in decreased expression of LSM12 mRNA (PMID 38245732)
- [[Coal results in increased abundance of the compound] which results in increased abundance of Air Pollutants] which results in decreased expression of LSM3 mRNA (PMID 26468118)
- [the compound results in increased abundance of Air Pollutants] which results in increased expression of LSP1 mRNA (PMID 38245732)
- [the compound results in increased abundance of Air Pollutants] which results in decreased expression of LTB mRNA (PMID 38245732)
- [the compound results in increased abundance of Air Pollutants] which results in increased expression of LTF mRNA (PMID 38245732)
- [the compound results in increased abundance of Air Pollutants] which results in decreased expression of LUZP1 mRNA (PMID 38245732)
- [the compound results in increased abundance of Air Pollutants] which results in increased expression of LY6G5C mRNA (PMID 38245732)
- [the compound results in increased abundance of Air Pollutants] which results in increased expression of LY6H mRNA (PMID 38245732)
- [the compound results in increased abundance of Air Pollutants] which results in decreased expression of LYNX1 mRNA (PMID 38245732)
- [the compound results in increased abundance of Air Pollutants] which results in decreased expression of LYNX1-SLURP2 mRNA (PMID 38245732)
- [the compound results in increased abundance of Air Pollutants] which results in decreased expression of LYPD2 mRNA (PMID 38245732)
- [the compound results in increased abundance of Air Pollutants] which results in increased expression of LYPD3 mRNA (PMID 38245732)
- [the compound results in increased abundance of Air Pollutants] which results in decreased expression of LYRM7 mRNA (PMID 38245732)
- [the compound results in increased abundance of Air Pollutants] which results in increased expression of LYZ mRNA (PMID 38245732)
- [the compound results in increased abundance of Air Pollutants] which results in increased expression of LZTFL1 mRNA (PMID 38245732)
- [the compound results in increased abundance of Air Pollutants] which results in increased expression of MAD1L1 mRNA (PMID 38245732)
- [the compound results in increased abundance of Air Pollutants] which results in increased expression of MAGED1 mRNA (PMID 38245732)
- [the compound results in increased abundance of Air Pollutants] which results in increased expression of MAGED2 mRNA (PMID 38245732)
- [[Coal results in increased abundance of the compound] which results in increased abundance of Air Pollutants] which results in increased expression of MAGIX mRNA (PMID 26468118)
- [the compound results in increased abundance of Air Pollutants] which results in increased expression of MAK mRNA (PMID 38245732)
- [the compound results in increased abundance of Air Pollutants] which results in increased expression of MALL mRNA (PMID 38245732)
- [[Coal results in increased abundance of the compound] which results in increased abundance of Air Pollutants] which results in decreased expression of MAN2A1 mRNA (PMID 26468118)
- Selegiline inhibits the reaction [the compound analog results in increased activity of MAOB protein] (PMID 28108387)
- the compound analog results in increased expression of and results in increased activity of MAOB protein (PMID 28108387)
- [the compound results in increased abundance of Air Pollutants] which results in increased expression of MAP1A mRNA (PMID 38245732)
- [the compound results in increased abundance of Air Pollutants] which results in increased expression of MAP2K4 mRNA (PMID 38245732)
- [the compound results in increased abundance of Air Pollutants] which results in increased expression of MAP3K19 mRNA (PMID 38245732)
- [the compound results in increased abundance of Air Pollutants] which results in decreased expression of MAP3K20 mRNA (PMID 38245732)
- [the compound results in increased abundance of Air Pollutants] which results in increased expression of MAP6 mRNA (PMID 38245732)
- [the compound results in increased abundance of Air Pollutants] which results in increased expression of MAPK15 mRNA (PMID 38245732)
- [the compound results in increased abundance of Air Pollutants] which results in increased expression of MAPK8IP1 mRNA (PMID 38245732)
- [the compound results in increased abundance of Air Pollutants] which results in increased expression of MAPRE3 mRNA (PMID 38245732)
- [[Coal results in increased abundance of the compound] which results in increased abundance of Air Pollutants] which results in decreased expression of MASTL mRNA (PMID 26468118)

Compound: Smoke (MeSH D012906)
